Reaction: GTP + Glycerol <-> GDP + sn-Glycerol 3-phosphate (SABIO-RK)

Cucumis sativus: glycerol kinase (EC 2.7.1.30), A0A0A0KA32. Source: Glycerol metabolism in higher plants: glycerol kinase (PMID 3032191).
  - GTP + Glycerol => GDP + sn-Glycerol 3-phosphate; tissue radicle; cofactor Mg2+; rate law Sequential; 37 °C; concentration(unknown compound) 1.2 mg/ml, concentration(Mg2+) 0.004 M, concentration(Glycerol) 0.0001 M, Km(GTP) 0.000145 ± 3.5e-05 M, Vmax 9.167e-13 ± 2.5e-13 mol/s